Class: protein

Ligands:
1. GNE-7883 (inhibitor, binding; pIC50 7.0; human; PMID 37277530)
2. GNE-7883 (inhibitor, binding; pIC50 7.1; human; PMID 37277530)
3. IAG933 (inhibitor, binding; human; PMID 38565920)

Target: TEA domain transcription factor 3
Family: TEAD (transcriptional enhanced associate domain) transcription factors
Genes: human TEAD3; mouse Tead3; rat Tead3